Oxidative/electrophilic stress and NRF2/KEAP1 signaling pathway
NRF2 Dysregulation and Therapeutic Insights Across Chronic Kidney Diseases. Tina Si Ting Lim, et al. Int J Mol Sci. 2025 Aug;26(15). PMC12348036, F1

Oxidative/electrophilic stress and NRF2/KEAP1 signaling pathway. Under basal conditions (green box), Kelch-like ECH-associated protein 1 (KEAP1) serves as an adaptor to link nuclear factor erythroid 2-related factor 2 (NRF2) to the ubiquitin ligase cullin3-ring box 1 (Cul3-Rbx1) complex and leads to proteasomal degradation of NRF2. Upon exposure to reactive oxygen species (ROS) or electrophiles (red box), key cysteine residues within KEAP1 undergo covalent modification, impairing its ability to repress NRF2. This disruption permits NRF2 accumulation, followed by its translocation into the nucleus, where it heterodimerizes with small musculo-aponeutoric fibrosarcoma (sMAF) and binds to the antioxidant response element (ARE) to initiate the transcription of cytoprotective phase II detoxifying enzymes (NADPH-dehydrogenase quinone 1 (NQO1), heme oxygenase-1 (HO-1), glutamylcysteine synthetase (GCS)). As a delayed response to oxidative/electrophilic stress (yellow oval), glycogen synthase kinase-3β (GSK-3β) is activated and phosphorylates Fyn kinase. Following this, nuclear translocation of phosphorylated Fyn and KEAP1 phosphorylates NRF2 at Tyr568, which results in NRF2 nuclear exporting and degradation. Additionally, NRF2 degradation is facilitated by prothymosin α-mediated nuclear translocation of INRF2. Together, these cytoplasmic and nuclear degradation mechanisms tightly regulate NRF2 levels, ensuring rapid termination of its transcriptional activity once homeostasis is restored

Possible Homo sapiens genes, matched automatically to the figure's text: KEAP1, RBX1, CUL3, FYN, MAF
